Organism: Mus musculus
Assembly: Heterotrimer

Components:
1. Ska3 (SKA complex subunit 3, UniProt Q8C263), 1 copy
2. Ska1 (SKA complex subunit 1, UniProt Q9CPV1), 1 copy
3. Ska2 (SKA complex subunit 2, UniProt Q9CR46), 1 copy

Evidence: biological system reconstruction evidence based on orthology evidence used in manual assertion (ECO:0005544)
References: PMID 21633384

Complex: Kinetochore SKA complex
Complex Portal accession: CPX-5700
Also called: Dam1 complex homologue; SKA1 complex

A microtubule-binding subcomplex of the outer kinetochore that is essential for proper chromosome segregation.

Properties: A W-shaped dimer of coiled coils, formed by interactions between Ska1, Ska2, and Ska3. The C-terminal domains of Ska1 and Ska3 protrude and may bind microtubules

Gene Ontology: kinetochore (GO:0000776)